YNL195C (SGD:S000005139)
GO-CAM causal activity model. Organism: Saccharomyces cerevisiae S288C.

Annotated activities:
- YNL195C has no recorded molecular function [no data found: GO_REF:0000015]
- YNL195C has no recorded biological process [no data found: GO_REF:0000015]
Other statements:
- YNL195C (located in mitochondrion) [high throughput direct assay: PMID 16823961]